Cyanoamino acid metabolism

ModelSEED model template for microbial. Each reaction is followed by the functional roles that bring it into a model.

NADPH + O2 + L-Tyrosine <=> H2O + NADP + N-Hydroxy-L-tyrosine (rxn00523; conditional)
NADPH + O2 + H+ + N-Hydroxy-L-tyrosine <=> H2O + NADP + N,N-Dihydroxy-L-tyrosine (rxn03082; conditional)
H+ + N,N-Dihydroxy-L-tyrosine <=> H2O + CO2 + (Z)-4-Hydroxyphenylacetaldehyde-oxime (rxn04971; conditional)
NADPH + O2 + H+ + (Z)-4-Hydroxyphenylacetaldehyde-oxime <=> 2 H2O + NADP + (S)-4-Hydroxymandelonitrile (rxn03993; conditional)
(S)-4-Hydroxymandelonitrile <=> HCN + p-Hydroxybenzaldehyde (rxn01935; conditional)
  requires: hydroxymandelonitrile lyase (EC 4.1.2.11)
Formamide <=> H2O + HCN (rxn01023; conditional)
L-Asparagine <=> H2O + L-3-Cyanoalanine (rxn00937; conditional)
2 H2O + L-3-Cyanoalanine <=> NH3 + L-Aspartate (rxn00343; conditional)
H2O + (R)-Prunasin <=> D-Glucose + Mandelonitrile (rxn01860; conditional)
Mandelonitrile <=> HCN + Benzaldehyde (rxn01296; conditional)
NH3 + Acetaldehyde + HCN <=> H2O + H+ + alpha-Aminopropiononitrile (rxn01024; gapfilling)
2 H2O + H+ + alpha-Aminopropiononitrile <=> NH3 + L-Alanine (rxn09519; gapfilling)
2 H2O + H+ + alpha-Aminopropiononitrile <=> NH3 + Alanine (rxn02525; conditional)
2 H2O + H+ + alpha-Aminopropiononitrile <=> NH3 + D-Alanine (rxn15410; gapfilling)
UDP + H+ + Linamarin <=> UDP-glucose + Acetone cyanhydrin (rxn02589; conditional)
Acetone cyanhydrin <=> HCN + Acetone (rxn01131; conditional)
  requires: aliphatic (R)-hydroxynitrile lyase (EC 4.1.2.46)
NH3 + HCN + 4-Oxobutanoate <=> H2O + H+ + 4-Amino-4-cyanobutanoic acid (rxn01206; gapfilling)
2 H2O + H+ + 4-Amino-4-cyanobutanoic acid <=> NH3 + L-Glutamate (rxn01377; conditional)
L-Glutamate + L-3-Cyanoalanine <=> H2O + gamma-Glutamyl-beta-cyanoalanine (rxn02791; conditional)
  requires: Gamma-glutamyltranspeptidase (EC 2.3.2.2)
(Z)-Phenylacetaldehyde oxime <=> H2O + Benzyl cyanide (rxn07454; conditional)
2 H2O + H+ + 4-Amino-4-cyanobutanoic acid <=> NH3 + D-Glutamate (rxn15274; gapfilling)
H2O + (R)-Prunasin => beta-D-Glucose + Mandelonitrile (rxn15342; gapfilling)
H2O + (R)-Amygdalin => beta-D-Glucose + (R)-Prunasin (rxn15386; gapfilling)
D-Glucose + (R)-Prunasin <=> H2O + (R)-Amygdalin (rxn02139; conditional)
H2O + (R)-Amygdalin => (R)-Prunasin + alpha-D-Glucose (rxn15387; gapfilling)
H2O + (R)-Prunasin => Mandelonitrile + alpha-D-Glucose (rxn15343; gapfilling)
NADPH + O2 + L-Phenylalanine => H2O + NADP + N-Hydroxy-L-phenylalanine (rxn16423; conditional)
NADPH + O2 + H+ + N-Hydroxy-L-phenylalanine => H2O + NADP + N,N-Dihydroxy-L-phenylalanine (rxn16424; conditional)
H+ + N,N-Dihydroxy-L-phenylalanine => H2O + CO2 + (E)-Phenylacetaldoxime (rxn16425; conditional)
NADPH + O2 + L-Valine => H2O + NADP + N-hydroxy-L-valine (rxn24036; gapfilling)
NADPH + O2 + H+ + N-hydroxy-L-valine => H2O + NADP + N,N-dihydroxy-L-valine (rxn24038; gapfilling)
H+ + N,N-dihydroxy-L-valine => H2O + CO2 + Isobutyraldehyde oxime (rxn24040; gapfilling)
Isobutyraldehyde oxime <=> (Z)-2-methylpropanal-oxime (rxn24042; gapfilling)
NADPH + O2 + L-Isoleucine => H2O + NADP + 2-(hydroxyamino)-3-methylpentanoate (rxn25721; gapfilling)
NADPH + O2 + H+ + 2-(hydroxyamino)-3-methylpentanoate => H2O + NADP + N,N-dihydroxy-L-isoleucine (rxn25725; gapfilling)
L-Cysteine + HCN <=> H+ + H2S + L-3-Cyanoalanine (rxn02516; conditional)
H+ + L-3-Cyanoalanine <=> CO2 + 3-Aminopropiononitrile (rxn04465; conditional)
L-Glutamate + 3-Aminopropiononitrile <=> H2O + gamma-Glutamyl-3-aminopropiononitrile (rxn14123; conditional)
UDP-glucose + (S)-4-Hydroxymandelonitrile <=> UDP + H+ + Dhurrin (rxn02991; conditional)
  requires: cyanohydrin beta-glucosyltransferase (EC 2.4.1.85)
(2R)-2-Hydroxy-2-methylbutanenitrile <=> HCN + MEK (rxn16199; conditional)
  requires: aliphatic (R)-hydroxynitrile lyase (EC 4.1.2.46)